A compound

## Properties
Formula: C10H16NO9R

## Reactions
N-Acylneuraminate 9-phosphate + H2O <=> this compound + Orthophosphate (R02597, EC 3.1.3.29)
CMP-N-acylneuraminate + H2O <=> CMP + this compound (R02598, EC 3.1.4.40)
CTP + this compound <=> Diphosphate + CMP-N-acylneuraminate (R02599, EC 2.7.7.43)

The compound described above: N-Acylneuraminate
KEGG compound C00591

## Comment
Generic compound in reaction hierarchy
R = CH3
R = CH2OH

## Cross-references
PubChem: 3870
ChEBI: 16498
